MV026630
Mus musculus, Comparative Toxicogenomics Database, MeSH C485023

MV026630 results in decreased activity of protein:
- Lgmn (PMID 22916010)

Interactions in context:
- MV026630 inhibits the reaction [Imiquimod results in increased secretion of IL6 protein] (PMID 22916010)
